HLA-I antibodies stimulate intracellular signals via integrin B4 in endothelial cells and smooth muscle cells in the setting of transplant atherosclerosis
HLA Class I: an Unexpected Role in Integrin β4 Signaling in Endothelial Cells. Xiaohai Zhang, et al. Hum Immunol. ;73(12):1239-1244. PMC3485417, Figure 1

HLA-I antibodies stimulate intracellular signals via integrin β4 in endothelial cells and smooth muscle cells in the setting of transplant atherosclerosis. Crosslinking of HLA-I with antibodies increases its association with integrin β4, which in turn activates the Src/FAK signaling pathways. Phosphorylation of Src/FAK causes the activation of PI3K/Akt pathway which stimulates the formation of mTORC1. mTORC1 initiates protein synthesis and cell proliferation via 4EBP1 and S6K. Phosphorylation of Src/FAK also stimulates mTORC2 signaling. Activation of mTORC2 promotes cell survival or proliferation though the AKT and ERK signaling pathways, respectively.
